EC 2.7.2.1: acetate kinase (BRENDA) (part 4 of 4)
Reaction: ATP + acetate = ADP + acetyl phosphate

Asgari, S.; Shariati, P.; Ebrahim-Habibi, A. Targeting acetate kinase: inhibitors as potential bacteriostatics (2013), J. Microbiol. Biotechnol., 23, 1544-1553.
Organisms: Escherichia coli
Protein: ackA (P0A6A3) (PTCC 1399)
Natural substrates and products: ATP + acetate <=> ADP + acetyl phosphate
Cofactors: ADP; ATP
Metals and ions: Mg2+ (required)
Inhibitors (-): inhibitor design using the the structure of the catalytic intermediate; trifluoroethanol (leads to reduced growth and acetate content, binding mode by molecular docking); trifluoroethyl butyrate (leads to reduced growth and acetate content, binding mode by molecular docking)
Function: construction of the three-dimensional structure of the Escherichia coli acetate kinase by use of molecular homology modeling using the structure of the enzyme from Thermotoga maritima, overview

Zhang, J.; Qian, Y.; Ding, Q.; Ou, L. Enzymatic manufacture of deoxythymidine-5-triphosphate with permeable intact cells of E. coli coexpressing thymidylate kinase and acetate kinase (2015), J. Microbiol. Biotechnol., 25, 2034-2042.
Organisms: Escherichia coli
Protein: ackA (P0A6A3) (gene ackA)
Natural substrates and products: ATP + acetate <=> ADP + acetyl phosphate
Cofactors: ADP; ATP
Metals and ions: Mg2+ (required)
Variants: development of a one-pot process of enzymatic synthesis of deoxythymidine-5'-triphosphate (5'-dTTP) employing whole cells of recombinant Escherichia coli coexpressing thymidylate kinase (TMKase, EC 2.7.4.9) and acetate kinase (ACKase). The relative residual specific activities of TMKase and ACKase, pretreated with 20 mM EDTA, are 94% and 96%, respectively. The yield of 5'-dTTP reaches above 94% from 5 mM 5'-dTMP and 15 mM acetyl phosphate catalyzed with intact cells of the recombinant strain pretreated with EDTA. The process is so effective that only 0.125 mM ATP is sufficient to deliver the phosphate group from acetyl phosphate to dTMP and dTDP
pH optimum: 7.5 (assay at)
Temperature optimum: 37 °C (assay at)
Cloning: gene ackA, recombinant expression in Escherichia coli strain BL21(DE3), co-overexpression with Escherichia coli thymidylate kinase, EC 2.7.4.9, resulting in a large number of inclusion bodies
Names used: ackA; ACKase

Kushkevych, I.V. Acetate kinase activity and kinetic properties of the enzyme in Desulfovibrio piger Vib-7 and Desulfomicrobium sp. Rod-9 intestinal bacterial strains (2014), Open Microbiol. J., 8, 138-143.
Organisms: Desulfomicrobium sp., Desulfomicrobium sp. Rod-9, Desulfovibrio piger, Desulfovibrio piger Vib-7
Natural substrates and products: ATP + acetate <=> ADP + acetyl phosphate [Desulfovibrio piger, Desulfomicrobium sp., Desulfomicrobium sp. Rod-9, Desulfovibrio piger Vib-7]
Cofactors: ADP [Desulfovibrio piger, Desulfomicrobium sp.]; ATP [Desulfovibrio piger, Desulfomicrobium sp.]
Metals and ions: Mg2+ (required) [Desulfovibrio piger, Desulfomicrobium sp.]
KM: Michaelis-Menten kinetics, kinetic analysis and mechanism, detailed overview [Desulfovibrio piger, Desulfomicrobium sp.]
Specific activity: 1.39 µmol/min/mg (pH 7.4, 29°C, purified enzyme) [Desulfomicrobium sp.]; 6.16 µmol/min/mg (pH 7.4, 29°C, purified enzyme) [Desulfovibrio piger]
Function: physiological function (acetate kinase plays a significant role in energy production and catalyzes the formation of acetate from acetyl phosphate. The enzyme is involved in the synthesis of most of the ATP formed catabolically) [Desulfovibrio piger, Desulfomicrobium sp.]
Localisation: soluble [Desulfovibrio piger, Desulfomicrobium sp.]
pH optimum: 7.4 (assay at) [Desulfomicrobium sp.]; 8 [Desulfovibrio piger]
pH range: 6-9.5 (activity range, profile overview) [Desulfovibrio piger, Desulfomicrobium sp.]
Temperature optimum: 29 °C (assay at) [Desulfomicrobium sp.]; 30-35 °C [Desulfovibrio piger]
Temperature range: 20-42 °C (activity range, profile overview) [Desulfovibrio piger, Desulfomicrobium sp.]

Tang, M.A.; Motoshima, H.; Watanabe, K. Cold adaptation: structural and functional characterizations of psychrophilic and mesophilic acetate kinase (2014), Protein J., 33, 313-322.
Organisms: Escherichia coli, Shewanella sp., Shewanella sp. AS-11
Protein: ackA (P0A6A3) (gene ackA) [Escherichia coli]; E3W769 (gene ackA) [Shewanella sp., Shewanella sp. AS-11]
Natural substrates and products: ATP + acetate <=> ADP + acetyl phosphate [Escherichia coli, Shewanella sp., Shewanella sp. AS-11]
Substrates and products: acetyl phosphate + hydroxylamine -> acetyl hydroxamate + phosphate [Escherichia coli, Shewanella sp., Shewanella sp. AS-11]; ATP + acetate <=> ADP + acetyl phosphate (the equilibrium lies far to the left side) [Escherichia coli]
Cofactors: ADP [Escherichia coli, Shewanella sp.]; ATP [Escherichia coli, Shewanella sp.]
Metals and ions: Mg2+ (required) [Shewanella sp.]; Mg2+ (the enzyme requires Mn2+ or Mg2+) [Escherichia coli]; Mn2+ (the enzyme requires Mn2+ or Mg2+) [Escherichia coli]
KM: Michaelis-Menten kinetics, thermodynamics [Escherichia coli, Shewanella sp.]; 0.47 mM for ADP (pH 7.5, 25°C, recombinant enzyme) [Shewanella sp.]; 0.48 mM for ATP (pH 7.5, 15°C, recombinant enzyme) [Shewanella sp.]; 0.48 mM for ATP (pH 7.5, 20°C, recombinant enzyme) [Shewanella sp.]; 0.49 mM for ATP (pH 7.5, 25°C, recombinant enzyme) [Shewanella sp.]; 0.49 mM for ADP (pH 7.5, 20°C, recombinant enzyme) [Shewanella sp.]; 0.5 mM for acetyl phosphate (pH 7.5, 25°C, recombinant enzyme) [Shewanella sp.]; 0.5 mM for ATP (pH 7.5, 10°C, recombinant enzyme) [Shewanella sp.]; 0.5 mM for ADP (pH 7.5, 10°C, recombinant enzyme) [Shewanella sp.]; 0.5 mM for ADP (pH 7.5, 15°C, recombinant enzyme) [Shewanella sp.]; 0.53 mM for acetyl phosphate (pH 7.5, 10°C, recombinant enzyme) [Shewanella sp.]; 0.53 mM for acetyl phosphate (pH 7.5, 15°C, recombinant enzyme) [Shewanella sp.]; 0.53 mM for acetyl phosphate (pH 7.5, 20°C, recombinant enzyme) [Shewanella sp.]; 0.57 mM for ATP (pH 7.5, 20°C, recombinant enzyme) [Escherichia coli]; 0.59 mM for ATP (pH 7.5, 25°C, recombinant enzyme) [Escherichia coli]; 0.59 mM for acetyl phosphate (pH 7.5, 25°C, recombinant enzyme) [Escherichia coli]; 0.61 mM for ADP (pH 7.5, 25°C, recombinant enzyme) [Escherichia coli]; 0.62 mM for ADP (pH 7.5, 20°C, recombinant enzyme) [Escherichia coli]; 0.64 mM for ATP (pH 7.5, 15°C, recombinant enzyme) [Escherichia coli]; 0.64 mM for ADP (pH 7.5, 15°C, recombinant enzyme) [Escherichia coli]; 0.65 mM for ATP (pH 7.5, 10°C, recombinant enzyme) [Escherichia coli]; 0.66 mM for ADP (pH 7.5, 10°C, recombinant enzyme) [Escherichia coli]; 0.67 mM for acetyl phosphate (pH 7.5, 20°C, recombinant enzyme) [Escherichia coli]; 0.69 mM for acetyl phosphate (pH 7.5, 10°C, recombinant enzyme) [Escherichia coli]; 0.71 mM for acetyl phosphate (pH 7.5, 15°C, recombinant enzyme) [Escherichia coli]; 1.61 mM for acetate (pH 7.5, 10°C, recombinant enzyme) [Shewanella sp.]; 1.63 mM for acetate (pH 7.5, 15°C, recombinant enzyme) [Shewanella sp.]; 1.71 mM for acetate (pH 7.5, 20°C, recombinant enzyme) [Shewanella sp.]; 1.77 mM for acetate (pH 7.5, 25°C, recombinant enzyme) [Shewanella sp.]; 29.3 mM for acetate (pH 7.5, 25°C, recombinant enzyme) [Escherichia coli]; 31.32 mM for acetate (pH 7.5, 20°C, recombinant enzyme) [Escherichia coli]; 32.26 mM for acetate (pH 7.5, 15°C, recombinant enzyme) [Escherichia coli]; 36.02 mM for acetate (pH 7.5, 10°C, recombinant enzyme) [Escherichia coli]
kcat: 195 s-1 for acetate (pH 7.5, 10°C, recombinant enzyme) [Shewanella sp.]; 205 s-1 for ATP (pH 7.5, 10°C, recombinant enzyme) [Shewanella sp.]; 235 s-1 for ATP (pH 7.5, 15°C, recombinant enzyme) [Shewanella sp.]; 245 s-1 for acetate (pH 7.5, 15°C, recombinant enzyme) [Shewanella sp.]; 300 s-1 for acetate (pH 7.5, 20°C, recombinant enzyme) [Shewanella sp.]; 305 s-1 for ATP (pH 7.5, 20°C, recombinant enzyme) [Shewanella sp.]; 350 s-1 for ATP (pH 7.5, 25°C, recombinant enzyme) [Shewanella sp.]; 385 s-1 for acetate (pH 7.5, 25°C, recombinant enzyme) [Shewanella sp.]; 560 s-1 for acetate (pH 7.5, 10°C, recombinant enzyme) [Escherichia coli]; 565 s-1 for ATP (pH 7.5, 10°C, recombinant enzyme) [Escherichia coli]; 745 s-1 for ATP (pH 7.5, 15°C, recombinant enzyme) [Escherichia coli]; 760 s-1 for acetate (pH 7.5, 15°C, recombinant enzyme) [Escherichia coli]; 875 s-1 for acetyl phosphate (pH 7.5, 10°C, recombinant enzyme) [Shewanella sp.]; 884 s-1 for ADP (pH 7.5, 10°C, recombinant enzyme) [Shewanella sp.]; 890 s-1 for acetyl phosphate (pH 7.5, 10°C, recombinant enzyme) [Escherichia coli]; 892 s-1 for ADP (pH 7.5, 10°C, recombinant enzyme) [Escherichia coli]; 1130 s-1 for ATP (pH 7.5, 20°C, recombinant enzyme) [Escherichia coli]; 1165 s-1 for acetate (pH 7.5, 20°C, recombinant enzyme) [Escherichia coli]; 1340 s-1 for acetyl phosphate (pH 7.5, 15°C, recombinant enzyme) [Shewanella sp.]; 1350 s-1 for ADP (pH 7.5, 15°C, recombinant enzyme) [Shewanella sp.]; 1420 s-1 for acetate (pH 7.5, 25°C, recombinant enzyme) [Escherichia coli]; 1500 s-1 for ATP (pH 7.5, 25°C, recombinant enzyme) [Escherichia coli]; 1550 s-1 for acetyl phosphate (pH 7.5, 15°C, recombinant enzyme) [Escherichia coli]; 1565 s-1 for ADP (pH 7.5, 15°C, recombinant enzyme) [Escherichia coli]; 1700 s-1 for ADP (pH 7.5, 20°C, recombinant enzyme) [Shewanella sp.]; 1700 s-1 for acetyl phosphate (pH 7.5, 20°C, recombinant enzyme) [Shewanella sp.]; 2100 s-1 for acetyl phosphate (pH 7.5, 25°C, recombinant enzyme) [Shewanella sp.]; 2135 s-1 for ADP (pH 7.5, 25°C, recombinant enzyme) [Shewanella sp.]; 2150 s-1 for acetyl phosphate (pH 7.5, 20°C, recombinant enzyme) [Escherichia coli]; 2178 s-1 for ADP (pH 7.5, 20°C, recombinant enzyme) [Escherichia coli]; 3515 s-1 for ADP (pH 7.5, 25°C, recombinant enzyme) [Escherichia coli]; 3600 s-1 for acetyl phosphate (pH 7.5, 25°C, recombinant enzyme) [Escherichia coli]
kcat/KM: 15.5 mM-1 s-1 for acetate (pH 7.5, 10°C, recombinant enzyme) [Escherichia coli]; 23.5 mM-1 s-1 for acetate (pH 7.5, 15°C, recombinant enzyme) [Escherichia coli]; 37.2 mM-1 s-1 for acetate (pH 7.5, 20°C, recombinant enzyme) [Escherichia coli]; 48.5 mM-1 s-1 for acetate (pH 7.5, 25°C, recombinant enzyme) [Escherichia coli]; 127 mM-1 s-1 for acetate (pH 7.5, 10°C, recombinant enzyme) [Shewanella sp.]; 144 mM-1 s-1 for acetate (pH 7.5, 15°C, recombinant enzyme) [Shewanella sp.]; 178 mM-1 s-1 for acetate (pH 7.5, 20°C, recombinant enzyme) [Shewanella sp.]; 198 mM-1 s-1 for acetate (pH 7.5, 25°C, recombinant enzyme) [Shewanella sp.]; 390 mM-1 s-1 for ATP (pH 7.5, 10°C, recombinant enzyme) [Shewanella sp.]; 510 mM-1 s-1 for ATP (pH 7.5, 15°C, recombinant enzyme) [Shewanella sp.]; 625 mM-1 s-1 for ATP (pH 7.5, 20°C, recombinant enzyme) [Shewanella sp.]; 785 mM-1 s-1 for ATP (pH 7.5, 25°C, recombinant enzyme) [Shewanella sp.]; 869 mM-1 s-1 for ATP (pH 7.5, 10°C, recombinant enzyme) [Escherichia coli]; 1164 mM-1 s-1 for ATP (pH 7.5, 15°C, recombinant enzyme) [Escherichia coli]; 1290 mM-1 s-1 for acetyl phosphate (pH 7.5, 10°C, recombinant enzyme) [Escherichia coli]; 1351 mM-1 s-1 for ADP (pH 7.5, 10°C, recombinant enzyme) [Escherichia coli]; 1650 mM-1 s-1 for acetyl phosphate (pH 7.5, 10°C, recombinant enzyme) [Shewanella sp.]; 1768 mM-1 s-1 for ADP (pH 7.5, 10°C, recombinant enzyme) [Shewanella sp.]; 1982 mM-1 s-1 for ATP (pH 7.5, 20°C, recombinant enzyme) [Escherichia coli]; 2183 mM-1 s-1 for acetyl phosphate (pH 7.5, 15°C, recombinant enzyme) [Escherichia coli]; 2445 mM-1 s-1 for ADP (pH 7.5, 15°C, recombinant enzyme) [Escherichia coli]; 2528 mM-1 s-1 for acetyl phosphate (pH 7.5, 15°C, recombinant enzyme) [Shewanella sp.]; 2542 mM-1 s-1 for ATP (pH 7.5, 25°C, recombinant enzyme) [Escherichia coli]; 2700 mM-1 s-1 for ADP (pH 7.5, 15°C, recombinant enzyme) [Shewanella sp.]; 3207 mM-1 s-1 for acetyl phosphate (pH 7.5, 20°C, recombinant enzyme) [Shewanella sp.]; 3209 mM-1 s-1 for acetyl phosphate (pH 7.5, 20°C, recombinant enzyme) [Escherichia coli]; 3470 mM-1 s-1 for ADP (pH 7.5, 20°C, recombinant enzyme) [Shewanella sp.]; 3513 mM-1 s-1 for ADP (pH 7.5, 20°C, recombinant enzyme) [Escherichia coli]; 4200 mM-1 s-1 for acetyl phosphate (pH 7.5, 25°C, recombinant enzyme) [Shewanella sp.]; 4542 mM-1 s-1 for ADP (pH 7.5, 25°C, recombinant enzyme) [Shewanella sp.]; 5762 mM-1 s-1 for ADP (pH 7.5, 25°C, recombinant enzyme) [Escherichia coli]; 6102 mM-1 s-1 for acetyl phosphate (pH 7.5, 25°C, recombinant enzyme) [Escherichia coli]
Function: evolution (the enzyme is found in anaerobic as well as aerobic bacteria and Archaea. The enzyme belongs to the ASKHA phosphotransferase family (acetate and sugar kinases/Hsc70/actin) and is the best candidate for the common ancestor of this family) [Shewanella sp.]; evolution (the enzyme is found in anaerobic as well as aerobic bacteria and domain of Archaea, and play a central role in major link in the carbon cycle. The enzyme is also participated in the production of major amount o ATP in most of the fermentative anaerobes. The enzyme belongs to the phosphotransferases of the ASKHA (acetate and sugar kinases/Hsc70/actin) and the best candidate for the common ancestor of this family) [Escherichia coli]; metabolism (the enzyme plays a central role in major link in the carbon cycle. The enzyme also participates in the production of major amount of ATP in most of the fermentative anaerobes) [Shewanella sp.]; salts bridges and cation-pi interactions in the enzyme, overview [Escherichia coli, Shewanella sp.]
Subunits: homodimer (2 * 42000, recombinant enzyme, SDS-PAGE, 2 * 43300, about, sequence calculation) [Escherichia coli]; homodimer (2 * 43000, recombinant enzyme, SDS-PAGE, 2 * 43700, about, sequence calculation) [Shewanella sp.]
Molecular weight: 42000 Da [Escherichia coli]; 43000 Da [Shewanella sp.]; 43300 Da [Escherichia coli]; 43700 Da [Shewanella sp.]; 86000 Da (gel filtration, recombinant enzyme) [Escherichia coli, Shewanella sp.]
pH optimum: 7.5 (assay at) [Escherichia coli, Shewanella sp.]
Temperature optimum: 50 °C (about) [Shewanella sp.]; 70 °C (about) [Escherichia coli]
Thermal stability: 20-80 °C (purified recombinant His-tagged enzyme, pH 7.5, 50% of maximal activity remaining after 15 min at 55°C for the free enzyme, at 65°C for the acetate-bound enzyme, and at 70°C for the ATP-bound enzyme. Free enzyme is completely stable up to 40°C, inactivation of all enzymes at 80°C) [Escherichia coli]; 20-80 °C (purified recombinant His-tagged enzyme, pH 7.5, the enzyme is completely stable up to 30°C, half-life is about 40-50°C, inactivation at 80°C) [Shewanella sp.]
Cloning: gene ackA, recombinant His-tagged enzyme expression in Escherichia coli strain BL21(DE3), subcloning in Saccharomyces cerevisiae strain YPH499 [Shewanella sp.]; gene ackA, recombinant His-tagged enzyme overexpression in Escherichia coli strain BL21(DE3), subcloning in Saccharomyces cerevisiae strain YPH499 [Escherichia coli]
Purification: recombinant His-tagged enzyme to homogeneity from Escherichia coli strain BL21(DE3) by affinity chromatography and anion exchange chromatography [Escherichia coli, Shewanella sp.]
Names used: ackA [Escherichia coli]; EAK [Escherichia coli]; Sak [Shewanella sp.]

Rozova, O.N.; Khmelenina, V.N.; Gavletdinova, J.Z.; Mustakhimov, I.I.; Trotsenko, Y.A. Acetate kinase-an enzyme of the postulated phosphoketolase pathway in Methylomicrobium alcaliphilum 20Z (2015), Antonie van Leeuwenhoek, 108, 965-974 .
Organisms: Methylotuvimicrobium alcaliphilum, Methylotuvimicrobium alcaliphilum 20Z
Protein: ackA (G4T0C7) [Methylotuvimicrobium alcaliphilum, Methylotuvimicrobium alcaliphilum 20Z]
Substrates and products: ADP + acetyl phosphate <=> ATP + acetate (20fold more active in the reaction of acetate synthesis compared to acetate phosphorylation. The enzyme shows strong specificity to ATP and ADP) [Methylotuvimicrobium alcaliphilum, Methylotuvimicrobium alcaliphilum 20Z]; ATP + acetate <=> ADP + acetyl phosphate (20fold more active in the reaction of acetate synthesis compared to acetate phosphorylation. The enzyme shows strong specificity to ATP and ADP) [Methylotuvimicrobium alcaliphilum, Methylotuvimicrobium alcaliphilum 20Z]
Metals and ions: Co2+ (the activity is strongly dependent on Mg2+ (100%), Mn2+ (100%) or Co2+ (68 %) ions) [Methylotuvimicrobium alcaliphilum]; Mg2+ (the activity is strongly dependent on Mg2+ (100%), Mn2+ (100%) or Co2+ (68 %) ions) [Methylotuvimicrobium alcaliphilum]; Mn2+ (the activity is strongly dependent on Mg2+ (100%), Mn2+ (100%) or Co2+ (68 %) ions) [Methylotuvimicrobium alcaliphilum]
KM: 0.11 mM for acetyl phosphate (pH 8.0, 30°C) [Methylotuvimicrobium alcaliphilum]; 5.6 mM for acetate (pH 8.0, 30°C) [Methylotuvimicrobium alcaliphilum]
kcat: 233.3 s-1 for acetate (pH 8.0, 30°C) [Methylotuvimicrobium alcaliphilum]; 316.7 s-1 for acetyl phosphate (pH 8.0, 30°C) [Methylotuvimicrobium alcaliphilum]
kcat/KM: 2500 mM-1 s-1 for acetate (pH 8.0, 30°C) [Methylotuvimicrobium alcaliphilum]; 2879 mM-1 s-1 for acetyl phosphate (pH 8.0, 30°C) [Methylotuvimicrobium alcaliphilum]
Subunits: homodimer (2 * 43600, calculated from sequence) [Methylotuvimicrobium alcaliphilum]
Molecular weight: 43600 Da (calculated from sequence) [Methylotuvimicrobium alcaliphilum]; 45000 Da (recombinant His6-tagged enzyme, SDS-PAGE) [Methylotuvimicrobium alcaliphilum]; 80000 Da (native gradient electrophoresis) [Methylotuvimicrobium alcaliphilum]
pH optimum: 8-8.5 [Methylotuvimicrobium alcaliphilum]
Temperature optimum: 70 °C [Methylotuvimicrobium alcaliphilum]
Temperature range: 30-70 °C (enzyme activity is 5fold higher at 70°C compared to that at 30°C) [Methylotuvimicrobium alcaliphilum]; 55-75 °C (55°C: about 50% of maximal activity, 75°C: about 85% of maximal activity) [Methylotuvimicrobium alcaliphilum]
Thermal stability: 30-70 °C (50-70% activity is retained after a 3 h exposure at 30-70°C) [Methylotuvimicrobium alcaliphilum]
Cloning: heterologous expression of the His6-tagged enzyme in Escherichia coli Rosetta (DE3) [Methylotuvimicrobium alcaliphilum]
Names used: ACK [Methylotuvimicrobium alcaliphilum]

Yoshida, Y.; Sato, M.; Nonaka, T.; Hasegawa, Y.; Kezuka, Y. Characterization of the phosphotransacetylase-acetate kinase pathway for ATP production in Porphyromonas gingivalis (2019), J. Oral Microbiol., 11, 1588086 .
Organisms: Porphyromonas gingivalis, Porphyromonas gingivalis ATCC 33277
Protein: ackA (B2RK02) [Porphyromonas gingivalis, Porphyromonas gingivalis ATCC 33277]
Natural substrates and products: ADP + acetyl phosphate <=> ATP + acetate [Porphyromonas gingivalis, Porphyromonas gingivalis ATCC 33277]
Metals and ions: Mg2+ (1.3 mM used in assay conditions. The activity of the enzyme in the presence of Mg2+ is about 80% of that in the presence of Mn2+) [Porphyromonas gingivalis]; Mn2+ (Mn2+ supports highest enzyme activity) [Porphyromonas gingivalis]
Inhibitors (-): Ca2+ (less than 1% residual activity at 1.3 mM) [Porphyromonas gingivalis]; EDTA (complete inhibition at 1.3 mM) [Porphyromonas gingivalis]; Zn2+ (less than 5% residual activity at 1.3 mM) [Porphyromonas gingivalis]
KM: 0.0222 mM for acetyl phosphate (at pH 8.0 and 37°C) [Porphyromonas gingivalis]; 0.188 mM for ADP (at pH 8.0 and 37°C) [Porphyromonas gingivalis]
kcat: 105 s-1 for acetyl phosphate (at pH 8.0 and 37°C) [Porphyromonas gingivalis]; 1487 s-1 for ADP (at pH 8.0 and 37°C) [Porphyromonas gingivalis]
Variants: E385A (inactive) [Porphyromonas gingivalis]; R241A (the mutant shows 3.9% of wild type activity) [Porphyromonas gingivalis]; R91A (the mutant shows about 0.6% of wild type activity) [Porphyromonas gingivalis]
Subunits: homodimer or homotrimer (2 or 3 * 43000, SDS-PAGE) [Porphyromonas gingivalis]; homodimer or homotrimer (2 or 3 * 43200, calculated from amino acid sequence) [Porphyromonas gingivalis]
Molecular weight: 108000 Da (gel filtration) [Porphyromonas gingivalis]
pH optimum: 8 [Porphyromonas gingivalis]
pH range: 6-10 (about 45% activity at pH 6.0, about 70% activity at pH 7.0, 100% activity at pH 8.0, about 80% activity at pH 9.0, about 60% activity at pH 10.0) [Porphyromonas gingivalis]
Crystal structure: hanging drop vapor diffusion method, using 0.2 M lithium sulfate monohydrate, 0.1 M Tris/HCl (pH 8.5), and 24% (w/v) PEG 3350 [Porphyromonas gingivalis]
Cloning: expressed in Escherichia coli BL21(DE3) cells [Porphyromonas gingivalis]
Purification: Talon resin column chromatography, MonoQ column chromatography and Superdex 200 pg gel filtration [Porphyromonas gingivalis]
Names used: ACK [Porphyromonas gingivalis]

Bachochin, M.J.; Van Allen, M.; Barber, R.D. Characterization of a Rhodobacter sphaeroides primary fatty acid kinase (2021), Arch. Microbiol., 203, 861-864 .
Organisms: Cereibacter sphaeroides
Substrates and products: ATP + acetate <=> ADP + acetyl phosphate (100% activity); ATP + butyrate <=> ADP + butyryl phosphate (59.5% activity compared to acetate); ATP + heptanoate <=> ADP + heptyl phosphate (22% activity compared to acetate); ATP + hexanoate <=> ADP + hexyl phosphate (38% activity compared to acetate); ATP + isobutyrate <=> ADP + isobutyryl phosphate (26.7% activity compared to acetate); ATP + octanoate <=> ADP + octyl phosphate (8.4% activity compared to acetate); ATP + propionate <=> ADP + propionyl phosphate (93.3% activity compared to acetate); ATP + valerate <=> ADP + valeryl phosphate (43.3% activity compared to acetate)
Metals and ions: Mn2+ (10 mM used in assay conditions. The enzyme exhibits about 25% higher specific activity with manganese as a cofactor compared to magnesium)
KM: 3.1 mM for ATP (with acetate as cosubstrate, at pH 5.7 and 37°C); 14.2 mM for valerate (at pH 5.7 and 37°C); 24.5 mM for Butyrate (at pH 5.7 and 37°C); 25.8 mM for propionate (at pH 5.7 and 37°C); 53.9 mM for acetate (at pH 5.7 and 37°C); 109 mM for Isobutyrate (at pH 5.7 and 37°C)
kcat: 65.4 s-1 for Isobutyrate (at pH 5.7 and 37°C); 80.2 s-1 for valerate (at pH 5.7 and 37°C); 118 s-1 for Butyrate (at pH 5.7 and 37°C); 172 s-1 for propionate (at pH 5.7 and 37°C); 177 s-1 for acetate (at pH 5.7 and 37°C); 250 s-1 for ATP (with acetate as cosubstrate, at pH 5.7 and 37°C)
kcat/KM: 0.6 mM-1 s-1 for Isobutyrate (at pH 5.7 and 37°C); 3.3 mM-1 s-1 for acetate (at pH 5.7 and 37°C); 4.8 mM-1 s-1 for Butyrate (at pH 5.7 and 37°C); 5.6 mM-1 s-1 for valerate (at pH 5.7 and 37°C); 6.7 mM-1 s-1 for propionate (at pH 5.7 and 37°C); 80.5 mM-1 s-1 for ATP (with acetate as cosubstrate, at pH 5.7 and 37°C)
Subunits: x * 47000, SDS-PAGE
pH optimum: 5.7
Temperature optimum: 51 °C (the activity declines sharply at temperatures above 51°C, with 44% and 12% of activity remaining at 60°C and 67°C, respectively)
Cloning: expressed in Escherichia coli BL21(DE3) Rosetta-2 cells
Purification: HisTrap column chromatography
Names used: ACK; ackA; short chain fatty acid kinase

Ge, J.; Wang, J.; Ye, G.; Sun, S.; Guo, R.; Song, G.; Ping, W. Disruption of the lactate dehydrogenase and acetate kinase genes in Klebsiella pneumoniae HD79 to enhance 2,3-butanediol production, and related transcriptomics analysis (2020), Biotechnol. Lett., 42, 537-549 .
Organisms: Klebsiella pneumoniae, Klebsiella pneumoniae HD79
Natural substrates and products: ATP + acetate -> ADP + acetyl phosphate [Klebsiella pneumoniae, Klebsiella pneumoniae HD79]
Names used: ACK [Klebsiella pneumoniae]

Tiwari, S.; Barh, D.; Imchen, M.; Rao, E.; Kumavath, R.K.; Seenivasan, S.P.; Jaiswal, A.K.; Jamal, S.B.; Kumar, V.; Ghosh, P.; Azevedo, V. Acetate kinase (AcK) is essential for microbial growth and betel-derived compounds potentially target AcK, PhoP and MDR proteins in M. tuberculosis, V. cholerae and pathogenic E. coli an in silico and in vitro study (2018), Curr. Top. Med. Chem., 18, 2731-2740 .
Organisms: Escherichia coli, Mycobacterium tuberculosis, Mycobacterium tuberculosis H37Rv
Protein: ackA (P0A6A5) [Escherichia coli]; ackA (P9WQH1) [Mycobacterium tuberculosis, Mycobacterium tuberculosis H37Rv]
Natural substrates and products: ATP + acetate -> ADP + acetyl phosphate [Mycobacterium tuberculosis, Escherichia coli, Mycobacterium tuberculosis H37Rv]
Inhibitors (-): 6-oxopiperidine-3-carboxylic acid (82.6% inhibition at 70 mM) [Escherichia coli]; 6-oxopiperidine-3-carboxylic acid [Mycobacterium tuberculosis]; chlorogenic acid (58.74% inhibition at 70 mM) [Escherichia coli]; chlorogenic acid [Mycobacterium tuberculosis]; eugenyl acetate (66.52% inhibition at 70 mM) [Escherichia coli]; not inhibited by eugenyl acetate and pinoresinol [Mycobacterium tuberculosis]; pinoresinol (82.6% inhibition at 70 mM) [Escherichia coli]
Cloning: expressed in Escherichia coli DH5alpha cells [Mycobacterium tuberculosis, Escherichia coli]
Names used: ACK [Mycobacterium tuberculosis, Escherichia coli]

Yao, Y.; Ding, Q.; Ou, L. Biosynthesis of (deoxy)guanosine-5'-triphosphate by GMP kinase and acetate kinase fixed on the surface of E. coli (2019), Enzyme Microb. Technol., 122, 82-89 .
Organisms: Escherichia coli
Protein: ackA (P0A6A3)
Natural substrates and products: ADP + acetyl phosphate <=> ATP + acetate; ATP + acetate <=> ADP + acetyl phosphate
Metals and ions: Mg2+ (10 mM used in assay conditions)
Cloning: expressed on cell surface of Escherichia coli BL21(DE3) cells
Names used: ACK; ACKase

Zhong, Z.; Hu, R.; Zhao, J.; Liu, W.; Kwok, L.Y.; Sun, Z.; Zhang, H.; Chen, Y. Acetate kinase and peptidases are associated with the proteolytic activity of Lactobacillus helveticus isolated from fermented food (2021), Food Microbiol., 94, 103651 .
Organisms: Lactobacillus helveticus
Natural substrates and products: ADP + acetyl phosphate <=> ATP + acetate
Names used: ackA

Kaiser, S.; Hoppstaedter, L.M.; Bilici, K.; Heieck, K.; Brueckner, R. Control of acetyl phosphate-dependent phosphorylation of the response regulator CiaR by acetate kinase in Streptococcus pneumoniae (2020), Microbiology, 166, 411-421 .
Organisms: Streptococcus pneumoniae
Natural substrates and products: ATP + acetate <=> ADP + acetyl phosphate
Function: metabolism (the enzyme acts negatively upon acetyl phosphate-dependent phosphorylation of the response regulator CiaR)
Cloning: expressed in Escherichia coli DH5alpha cells
Purification: Strep-Tactin Sepharose column chromatography
Names used: ackA

Moore, T.; Escalante-Semerena, J. The EutQ and EutP proteins are novel acetate kinases involved in ethanolamine catabolism Physiological implications for the function of the ethanolamine metabolosome in Salmonella enterica (2016), Mol. Microbiol., 99, 497-511 .
Organisms: Salmonella enterica subsp. enterica serovar Typhimurium
Natural substrates and products: ADP + acetyl phosphate <=> ATP + acetate; ATP + acetate <=> ADP + acetyl phosphate
Substrates and products: ATP + acetate <=> ADP + acetyl phosphate (highest activity); GTP + acetate <=> GDP + acetyl phosphate; no activity with AMP-PCP, CTP or TTP
Metals and ions: Mg2+ (required for activity)
KM: 0.5 mM for ATP (acetate kinase EutP, at 40°C, pH not specified in the publication); 0.5 mM for ATP (acetate kinase EutQ, at 40°C, pH not specified in the publication); 0.7 mM for acetate (acetate kinase EutP, at 40°C, pH not specified in the publication); 0.7 mM for acetate (acetate kinase EutQ, at 40°C, pH not specified in the publication)
kcat: 318 s-1 for acetate (acetate kinase EutQ, at 40°C, pH not specified in the publication); 434 s-1 for ATP (acetate kinase EutQ, at 40°C, pH not specified in the publication); 545 s-1 for acetate (acetate kinase EutP, at 40°C, pH not specified in the publication); 657 s-1 for ATP (acetate kinase EutP, at 40°C, pH not specified in the publication)
kcat/KM: 454 mM-1 s-1 for acetate (acetate kinase EutQ, at 40°C, pH not specified in the publication); 778 mM-1 s-1 for acetate (acetate kinase EutP, at 40°C, pH not specified in the publication); 868 mM-1 s-1 for ATP (acetate kinase EutQ, at 40°C, pH not specified in the publication); 1314 mM-1 s-1 for ATP (acetate kinase EutP, at 40°C, pH not specified in the publication)
Specific activity: 1750 µmol/min/mg (acetate kinase EutP, with GTP as cosubstrate, at 40°C, pH not specified in the publication); 2400 µmol/min/mg (acetate kinase EutP, with ATP as cosubstrate, at 40°C, pH not specified in the publication)
Function: physiological function (acetate kinase EutQ is required during anoxic growth of Salmonella enterica on ethanolamine and tetrathionate)
Cloning: expressed in Escherichia coli BL21(lambdaDE3) cells
Purification: HisTrap column chromatography
Names used: EutP; EutQ

Dang, T.; Ingram-Smith, C. Investigation of pyrophosphate versus ATP substrate selection in the Entamoeba histolytica acetate kinase (2017), Sci. Rep., 7, 5912 .
Organisms: Methanosarcina thermophila
Protein: ackA (P38502)
Natural substrates and products: ADP + acetyl phosphate <=> ATP + acetate; ATP + acetate <=> ADP + acetyl phosphate
Metals and ions: Mg2+ (5 mM used in assay conditions)
Inhibitors (-): diphosphate (about 70% inhibition in the acetate-forming direction and about 90% inhibition in the acetyl phosphate-forming direction); not inhibited by phosphate
IC50: 3.3 mM for diphosphate (wild type enzyme, in the acetate-forming direction, at pH 7.0 and 37°C); 4 mM for diphosphate (mutant enzyme G331Q/I332M, in the acetate-forming direction, at pH 7.0 and 37°C); 7.5 mM for diphosphate (wild type enzyme, in the acetyl phosphate-forming direction, at pH 5.5 and 45°C); 14 mM for diphosphate (mutant enzyme G331Q/I332M, in the acetyl phosphate-forming direction, at pH 5.5 and 45°C)
KM: 1.2 mM for acetyl phosphate (wild type enzyme, at pH 7.0 and 37°C); 1.7 mM for acetyl phosphate (mutant enzyme G331Q/I332M, at pH 7.0 and 37°C); 1.7 mM for ATP (wild type enzyme, at pH 5.5 and 45°C); 1.8 mM for ADP (wild type enzyme, at pH 7.0 and 37°C); 5.7 mM for ADP (mutant enzyme G331Q/I332M, at pH 7.0 and 37°C); 9.4 mM for ATP (mutant enzyme G331Q/I332M, at pH 5.5 and 45°C); 20 mM for acetate (wild type enzyme, at pH 5.5 and 45°C); 302 mM for acetate (mutant enzyme G331Q/I332M, at pH 5.5 and 45°C)
kcat: 12 s-1 for ADP (mutant enzyme G331Q/I332M, at pH 7.0 and 37°C); 12 s-1 for acetyl phosphate (mutant enzyme G331Q/I332M, at pH 7.0 and 37°C); 14 s-1 for ATP (mutant enzyme G331Q/I332M, at pH 5.5 and 45°C); 17 s-1 for acetate (mutant enzyme G331Q/I332M, at pH 5.5 and 45°C); 711 s-1 for ATP (wild type enzyme, at pH 5.5 and 45°C); 789 s-1 for acetate (wild type enzyme, at pH 5.5 and 45°C); 1550 s-1 for acetyl phosphate (wild type enzyme, at pH 7.0 and 37°C); 1915 s-1 for ADP (wild type enzyme, at pH 7.0 and 37°C)
kcat/KM: 0.057 mM-1 s-1 for acetate (mutant enzyme G331Q/I332M, at pH 5.5 and 45°C); 1.5 mM-1 s-1 for ATP (mutant enzyme G331Q/I332M, at pH 5.5 and 45°C); 2 mM-1 s-1 for ADP (mutant enzyme G331Q/I332M, at pH 7.0 and 37°C); 7.2 mM-1 s-1 for acetyl phosphate (mutant enzyme G331Q/I332M, at pH 7.0 and 37°C); 39 mM-1 s-1 for acetate (wild type enzyme, at pH 5.5 and 45°C); 421 mM-1 s-1 for ATP (wild type enzyme, at pH 5.5 and 45°C); 1073 mM-1 s-1 for ADP (wild type enzyme, at pH 7.0 and 37°C); 1294 mM-1 s-1 for acetyl phosphate (wild type enzyme, at pH 7.0 and 37°C)
Variants: G331Q/I332M (the mutations result in substantial reductions in kcat compared to the wild type enzyme. In the acetate-forming direction, catalysis is reduced over 100fold, and in the acetyl phosphate-forming direction, kcat is reduced about 50fold. This alteration results in about 5fold increase in Km for ADP and ATP, and a 15fold increase in Km for acetate but no substantial change in the Km for acetyl phosphate)
Cloning: expressed in Escherichia coli Rosetta2 (DE3) pLysS cells
Names used: ACK